single-stranded-DNA-specific exonuclease RecJ (recJ, PA3725)

Organism: Pseudomonas aeruginosa PAO1
Location: Cytoplasmic
General function: DNA metabolic process, DNA repair, DNA recombination
Specific function: nucleic acid binding, 5'-3' exonuclease activity, nuclease activity

Gene Ontology
Function: nucleic acid binding; 5'-3' exonuclease activity; nuclease activity
Process: DNA metabolic process; DNA repair; DNA recombination